Reactions and enzymes of one metabolic pathway
- NAD+ synthase (EC 6.3.1.5) [Escherichia coli K-12 nadE; Bacillus subtilis subsp. subtilis str. 168 nadE]; NAD+ synthase (glutamine-hydrolysing) (EC 6.3.5.1) [Homo sapiens NADSYN1; Mus musculus Nadsyn1; Saccharomyces cerevisiae S288C QNS1; Arabidopsis thaliana At1g55090]: ATP + deamido-NAD+ + L-glutamine + H2O = AMP + diphosphate + NAD+ + L-glutamate
   note: natural substrates, nucleotide
   ids: KEGG R00257; MetaCyc NAD-SYNTH-GLN-RXN; BRENDA BR147
- L-aspartate oxidase (EC 1.4.3.16) [Escherichia coli K-12 nadB; Arabidopsis thaliana AO; Bacillus subtilis subsp. subtilis str. 168 nadB]: L-aspartate + O2 = iminosuccinate + H2O2
   note: iminoaspartate can either be hydrolysed (see R00357) or can be used by ec 2.5.1.72 (see R04292); natural substrates
   ids: KEGG R00481; MetaCyc L-ASPARTATE-OXID-RXN; BRENDA BR36878,BS441340
- nicotinate-nucleotide diphosphorylase (carboxylating) (EC 2.4.2.19) [Homo sapiens QPRT; Mus musculus Qprt; Saccharomyces cerevisiae S288C BNA6; Escherichia coli K-12 nadC; Arabidopsis thaliana QPT; Bacillus subtilis subsp. subtilis str. 168 nadC]: beta-nicotinate D-ribonucleotide + diphosphate + CO2 = pyridine-2,3-dicarboxylate + 5-phospho-alpha-D-ribose 1-diphosphate
   note: natural substrates
   ids: KEGG R03348; MetaCyc QUINOPRIBOTRANS-RXN; SABIO-RK 3155; BRENDA BR47506
- nicotinamide-nucleotide adenylyltransferase (EC 2.7.7.1) [Homo sapiens NMNAT1, NMNAT2, NMNAT3; Mus musculus Nmnat1, Nmnat2, Nmnat3; Saccharomyces cerevisiae S288C NMA1, NMA2, POF1; Escherichia coli K-12 nadR; Arabidopsis thaliana NMNAT]; nicotinate-nucleotide adenylyltransferase (EC 2.7.7.18) [Homo sapiens NMNAT1, NMNAT2, NMNAT3; Mus musculus Nmnat1, Nmnat2, Nmnat3; Saccharomyces cerevisiae S288C NMA1, NMA2; Escherichia coli K-12 nadD; Arabidopsis thaliana NMNAT; Bacillus subtilis subsp. subtilis str. 168 nadD]: ATP + beta-nicotinate D-ribonucleotide = diphosphate + deamido-NAD+
   note: natural substrates
   ids: KEGG R03005; MetaCyc NICONUCADENYLYLTRAN-RXN; SABIO-RK 11646,2857; BRENDA BR47865
- quinolinate synthase (EC 2.5.1.72) [Escherichia coli K-12 nadA; Arabidopsis thaliana QS; Bacillus subtilis subsp. subtilis str. 168 nadA]: glycerone phosphate + iminosuccinate = pyridine-2,3-dicarboxylate + 2 H2O + phosphate
   note: natural substrates
   ids: KEGG R04292; MetaCyc QUINOLINATE-SYNTHA-RXN; BRENDA BR48966
- NAD+ synthase (EC 6.3.1.5) [Escherichia coli K-12 nadE; Bacillus subtilis subsp. subtilis str. 168 nadE]; NAD+ synthase (glutamine-hydrolysing) (EC 6.3.5.1) [Homo sapiens NADSYN1; Mus musculus Nadsyn1; Saccharomyces cerevisiae S288C QNS1; Arabidopsis thaliana At1g55090]: ATP + deamido-NAD+ + NH3 = AMP + diphosphate + NAD+
   note: natural substrates
   ids: KEGG R00189; MetaCyc NAD-SYNTH-NH3-RXN; SABIO-RK 13688; BRENDA BR96
Gene names in square brackets are Swiss-Prot proteins with that EC number.

Pathway: NAD de novo biosynthesis I (MetaCyc pathway; reactions matched in BKMS-react)